perfluorooctane sulfonic acid (part 12 of 39)
Mus musculus, Comparative Toxicogenomics Database, MeSH C076994

- [perfluorooctane sulfonic acid co-treated with Pectins] results in increased expression of EPN3 mRNA (PMID 36331819)
- [perfluorooctane sulfonic acid co-treated with Cellulose] results in decreased expression of EPOP mRNA (PMID 36331819)
- [perfluorooctane sulfonic acid co-treated with Inulin] results in decreased expression of EPOP mRNA (PMID 36331819)
- [perfluorooctane sulfonic acid co-treated with Pectins] results in decreased expression of EPOP mRNA (PMID 36331819)
- [perfluorooctane sulfonic acid co-treated with Cellulose] results in increased expression of EPPK1 mRNA (PMID 36331819)
- [perfluorooctane sulfonic acid co-treated with Pectins] results in increased expression of EPPK1 mRNA (PMID 36331819)
- [perfluorooctane sulfonic acid co-treated with Cellulose] results in increased expression of ERBIN mRNA (PMID 36331819)
- [perfluorooctane sulfonic acid co-treated with Inulin] results in increased expression of ERBIN mRNA (PMID 36331819)
- [perfluorooctane sulfonic acid co-treated with Pectins] results in increased expression of ERBIN mRNA (PMID 36331819)
- [perfluorooctane sulfonic acid co-treated with Cellulose] results in decreased expression of ERC1 mRNA (PMID 36331819)
- [perfluorooctane sulfonic acid co-treated with Cellulose] results in increased expression of ERC2 mRNA (PMID 36331819)
- [perfluorooctane sulfonic acid co-treated with Pectins] results in increased expression of ERC2 mRNA (PMID 36331819)
- [perfluorooctane sulfonic acid co-treated with Pectins] results in decreased expression of ERCC1 mRNA (PMID 36331819)
- [perfluorooctane sulfonic acid co-treated with Cellulose] results in increased expression of ERCC3 mRNA (PMID 36331819)
- [perfluorooctane sulfonic acid co-treated with Inulin] results in increased expression of ERCC3 mRNA (PMID 36331819)
- [perfluorooctane sulfonic acid co-treated with Pectins] results in increased expression of ERCC3 mRNA (PMID 36331819)
- [perfluorooctane sulfonic acid co-treated with Pectins] results in decreased expression of ERCC5 mRNA (PMID 36331819)
- [perfluorooctane sulfonic acid co-treated with Cellulose] results in decreased expression of ERCC6 mRNA (PMID 36331819)
- [perfluorooctane sulfonic acid co-treated with Cellulose] results in decreased expression of ERGIC1 mRNA (PMID 36331819)
- [perfluorooctane sulfonic acid co-treated with Pectins] results in decreased expression of ERGIC1 mRNA (PMID 36331819)
- [perfluorooctane sulfonic acid co-treated with Cellulose] results in increased expression of ERH mRNA (PMID 36331819)
- [perfluorooctane sulfonic acid co-treated with Inulin] results in decreased expression of ERI1 mRNA (PMID 36331819)
- [perfluorooctane sulfonic acid co-treated with Cellulose] results in increased expression of ERLIN1 mRNA (PMID 36331819)
- [perfluorooctane sulfonic acid co-treated with Pectins] results in increased expression of ERLIN1 mRNA (PMID 36331819)
- [perfluorooctane sulfonic acid co-treated with Cellulose] results in decreased expression of ERO1L mRNA (PMID 36331819)
- [perfluorooctane sulfonic acid co-treated with Cellulose] results in decreased expression of ERRFI1 mRNA (PMID 36331819)
- [perfluorooctane sulfonic acid co-treated with Inulin] results in decreased expression of ERRFI1 mRNA (PMID 36331819)
- [perfluorooctane sulfonic acid co-treated with Pectins] results in decreased expression of ERRFI1 mRNA (PMID 36331819)
- [perfluorooctane sulfonic acid co-treated with Cellulose] results in increased expression of ESD mRNA (PMID 36331819)
- [perfluorooctane sulfonic acid co-treated with Inulin] results in increased expression of ESD mRNA (PMID 36331819)
- [perfluorooctane sulfonic acid co-treated with Pectins] results in increased expression of ESD mRNA (PMID 36331819)
- [perfluorooctane sulfonic acid co-treated with Cellulose] results in increased expression of ESM1 mRNA (PMID 36331819)
- [perfluorooctane sulfonic acid co-treated with Pectins] results in increased expression of ESM1 mRNA (PMID 36331819)
- [perfluorooctane sulfonic acid co-treated with Inulin] results in decreased expression of ESPN mRNA (PMID 36331819)
- [perfluorooctane sulfonic acid co-treated with Cellulose] results in decreased expression of ESR1 mRNA (PMID 36331819)
- [perfluorooctane sulfonic acid co-treated with Inulin] results in decreased expression of ESR1 mRNA (PMID 36331819)
- [perfluorooctane sulfonic acid co-treated with Inulin] results in increased expression of ESRRB mRNA (PMID 36331819)
- [perfluorooctane sulfonic acid co-treated with Cellulose] results in decreased expression of ESRRG mRNA (PMID 36331819)
- [perfluorooctane sulfonic acid co-treated with Inulin] results in increased expression of ESRRG mRNA (PMID 36331819)
- [perfluorooctane sulfonic acid co-treated with Pectins] results in increased expression of ESRRG mRNA (PMID 36331819)
- [perfluorooctane sulfonic acid co-treated with Cellulose] results in decreased expression of ETAA1OS mRNA (PMID 36331819)
- [perfluorooctane sulfonic acid co-treated with Inulin] results in increased expression of ETFBKMT mRNA (PMID 36331819)
- [perfluorooctane sulfonic acid co-treated with Cellulose] results in decreased expression of ETFDH mRNA (PMID 36331819)
- [perfluorooctane sulfonic acid co-treated with Inulin] results in decreased expression of ETFDH mRNA (PMID 36331819)
- [perfluorooctane sulfonic acid co-treated with Cellulose] results in increased expression of ETHE1 mRNA (PMID 36331819)
- [perfluorooctane sulfonic acid co-treated with Inulin] results in increased expression of ETHE1 mRNA (PMID 36331819)
- [perfluorooctane sulfonic acid co-treated with Cellulose] results in decreased expression of ETNK1 mRNA (PMID 36331819)
- [perfluorooctane sulfonic acid co-treated with Cellulose] results in decreased expression of ETNK2 mRNA (PMID 36331819)
- [perfluorooctane sulfonic acid co-treated with Inulin] results in decreased expression of ETNPPL mRNA (PMID 36331819)
- [perfluorooctane sulfonic acid co-treated with Pectins] results in decreased expression of ETNPPL mRNA (PMID 36331819)
- [perfluorooctane sulfonic acid co-treated with Cellulose] results in decreased expression of ETOHD2 mRNA (PMID 36331819)
- [perfluorooctane sulfonic acid co-treated with Cellulose] results in increased expression of ETS2 mRNA (PMID 36331819)
- [perfluorooctane sulfonic acid co-treated with Inulin] results in decreased expression of ETS2 mRNA (PMID 36331819)
- [perfluorooctane sulfonic acid co-treated with Inulin] results in decreased expression of ETV5 mRNA (PMID 36331819)
- [perfluorooctane sulfonic acid co-treated with Cellulose] results in decreased expression of ETV6 mRNA (PMID 36331819)
- [perfluorooctane sulfonic acid co-treated with Cellulose] results in decreased expression of EVA1A mRNA (PMID 36331819)
- [perfluorooctane sulfonic acid co-treated with Cellulose] results in increased expression of EVA1C mRNA (PMID 36331819)
- [perfluorooctane sulfonic acid co-treated with Inulin] results in decreased expression of EVC2 mRNA (PMID 36331819)
- [perfluorooctane sulfonic acid co-treated with Cellulose] results in decreased expression of EVI5 mRNA (PMID 36331819)
- [perfluorooctane sulfonic acid co-treated with Cellulose] results in decreased expression of EXD2 mRNA (PMID 36331819)
- [perfluorooctane sulfonic acid co-treated with Inulin] results in decreased expression of EXD2 mRNA (PMID 36331819)
- [perfluorooctane sulfonic acid co-treated with Pectins] results in decreased expression of EXOC1 mRNA (PMID 36331819)
- [perfluorooctane sulfonic acid co-treated with Cellulose] results in increased expression of EXOC3L4 mRNA (PMID 36331819)
- [perfluorooctane sulfonic acid co-treated with Inulin] results in increased expression of EXOSC2 mRNA (PMID 36331819)
- [perfluorooctane sulfonic acid co-treated with Cellulose] results in increased expression of EXOSC4 mRNA (PMID 36331819)
- [perfluorooctane sulfonic acid co-treated with Cellulose] results in increased expression of EXOSC5 mRNA (PMID 36331819)
- [perfluorooctane sulfonic acid co-treated with Inulin] results in increased expression of EXOSC5 mRNA (PMID 36331819)
- [perfluorooctane sulfonic acid co-treated with Pectins] results in increased expression of EXOSC5 mRNA (PMID 36331819)
- [perfluorooctane sulfonic acid co-treated with Cellulose] results in increased expression of EXOSC7 mRNA (PMID 36331819)
- [perfluorooctane sulfonic acid co-treated with Pectins] results in increased expression of EXOSC7 mRNA (PMID 36331819)
- [perfluorooctane sulfonic acid co-treated with Cellulose] results in increased expression of EXOSC8 mRNA (PMID 36331819)
- [perfluorooctane sulfonic acid co-treated with Inulin] results in increased expression of EXOSC8 mRNA (PMID 36331819)
- [perfluorooctane sulfonic acid co-treated with Pectins] results in increased expression of EXOSC8 mRNA (PMID 36331819)
- [perfluorooctane sulfonic acid co-treated with Cellulose] results in increased expression of EXOSC9 mRNA (PMID 36331819)
- [perfluorooctane sulfonic acid co-treated with Cellulose] results in decreased expression of EXPH5 mRNA (PMID 36331819)
- [perfluorooctane sulfonic acid co-treated with Inulin] results in decreased expression of EXPH5 mRNA (PMID 36331819)
- [perfluorooctane sulfonic acid co-treated with Cellulose] results in decreased expression of EXTL3 mRNA (PMID 36331819)
- [perfluorooctane sulfonic acid co-treated with Inulin] results in decreased expression of EZR mRNA (PMID 36331819)
- [perfluorooctane sulfonic acid co-treated with Cellulose] results in decreased expression of F10 mRNA (PMID 36331819)
- [perfluorooctane sulfonic acid co-treated with Cellulose] results in decreased expression of F11 mRNA (PMID 36331819)
- [perfluorooctane sulfonic acid co-treated with Inulin] results in decreased expression of F11 mRNA (PMID 36331819)
- [perfluorooctane sulfonic acid co-treated with Pectins] results in decreased expression of F11 mRNA (PMID 36331819)
- [perfluorooctane sulfonic acid co-treated with Inulin] results in decreased expression of F11R mRNA (PMID 36331819)
- [perfluorooctane sulfonic acid co-treated with Cellulose] results in decreased expression of F12 mRNA (PMID 36331819)
- [perfluorooctane sulfonic acid co-treated with Cellulose] results in increased expression of F13A1 mRNA (PMID 36331819)
- [perfluorooctane sulfonic acid co-treated with Inulin] results in decreased expression of F13A1 mRNA (PMID 36331819)
- [perfluorooctane sulfonic acid co-treated with Cellulose] results in decreased expression of F13B mRNA (PMID 36331819)
- [perfluorooctane sulfonic acid co-treated with Cellulose] results in decreased expression of F2 mRNA (PMID 36331819)
- [perfluorooctane sulfonic acid co-treated with Inulin] results in decreased expression of F2 mRNA (PMID 36331819)
- [perfluorooctane sulfonic acid co-treated with Pectins] results in decreased expression of F2 mRNA (PMID 36331819)
- [perfluorooctane sulfonic acid co-treated with Cellulose] results in increased expression of F2R mRNA (PMID 36331819)
- [perfluorooctane sulfonic acid co-treated with Inulin] results in increased expression of F2R mRNA (PMID 36331819)
- [perfluorooctane sulfonic acid co-treated with Pectins] results in increased expression of F2R mRNA (PMID 36331819)
- [perfluorooctane sulfonic acid co-treated with Cellulose] results in decreased expression of F5 mRNA (PMID 36331819)
- [perfluorooctane sulfonic acid co-treated with Pectins] results in decreased expression of F5 mRNA (PMID 36331819)
- [perfluorooctane sulfonic acid co-treated with Cellulose] results in decreased expression of F7 mRNA (PMID 36331819)
- [perfluorooctane sulfonic acid co-treated with Pectins] results in decreased expression of F7 mRNA (PMID 36331819)
- [perfluorooctane sulfonic acid co-treated with Cellulose] results in decreased expression of F9 mRNA (PMID 36331819)
- [perfluorooctane sulfonic acid co-treated with Inulin] results in decreased expression of F9 mRNA (PMID 36331819)
- [perfluorooctane sulfonic acid co-treated with Cellulose] results in decreased expression of FAAH mRNA (PMID 36331819)
- [perfluorooctane sulfonic acid co-treated with Pectins] results in decreased expression of FAAH mRNA (PMID 36331819)
- [perfluorooctane sulfonic acid co-treated with Cellulose] results in increased expression of FAAP100 mRNA (PMID 36331819)
- PPARA protein promotes the reaction [perfluorooctane sulfonic acid results in increased expression of FABP1 mRNA] (PMID 20936131)
- [perfluorooctane sulfonic acid co-treated with Cellulose] results in decreased expression of FABP2 mRNA (PMID 36331819)
- [perfluorooctane sulfonic acid co-treated with Inulin] results in decreased expression of FABP2 mRNA (PMID 36331819)
- [Dietary Fats co-treated with perfluorooctane sulfonic acid] results in increased expression of FABP4 mRNA (PMID 32979393)
- [perfluorooctane sulfonic acid co-treated with Cellulose] results in increased expression of FABP4 mRNA (PMID 36331819)
- [perfluorooctane sulfonic acid co-treated with Inulin] results in increased expression of FABP4 mRNA (PMID 36331819)
- [perfluorooctane sulfonic acid co-treated with Pectins] results in increased expression of FABP4 mRNA (PMID 36331819)
- [perfluorooctane sulfonic acid co-treated with perfluorooctanoic acid co-treated with perfluoro-n-nonanoic acid co-treated with perfluorohexanesulfonic acid co-treated with ammonium 2,3,3,3-tetrafluoro-2-(heptafluoropropoxy)-propanoate] results in increased expression of FABP4 mRNA (PMID 39111555)
- [perfluorooctane sulfonic acid co-treated with Cellulose] results in decreased expression of FABP5 mRNA (PMID 36331819)
- [perfluorooctane sulfonic acid co-treated with Inulin] results in decreased expression of FABP5 mRNA (PMID 36331819)
- [perfluorooctane sulfonic acid co-treated with Cellulose] results in decreased expression of FADS1 mRNA (PMID 36331819)
- [perfluorooctane sulfonic acid co-treated with Cellulose] results in decreased expression of FADS2 mRNA (PMID 36331819)
- [perfluorooctane sulfonic acid co-treated with Inulin] results in decreased expression of FADS2 mRNA (PMID 36331819)
- [perfluorooctane sulfonic acid co-treated with Pectins] results in decreased expression of FADS2 mRNA (PMID 36331819)
- [perfluorooctane sulfonic acid co-treated with Cellulose] results in increased expression of FADS3 mRNA (PMID 36331819)
- [perfluorooctane sulfonic acid co-treated with Pectins] results in increased expression of FADS3 mRNA (PMID 36331819)
- [perfluorooctane sulfonic acid co-treated with Cellulose] results in decreased expression of FAHD1 mRNA (PMID 36331819)
- [perfluorooctane sulfonic acid co-treated with Pectins] results in decreased expression of FAHD1 mRNA (PMID 36331819)
- [perfluorooctane sulfonic acid co-treated with Cellulose] results in increased expression of FAHD2A mRNA (PMID 36331819)
- [perfluorooctane sulfonic acid co-treated with Inulin] results in increased expression of FAHD2A mRNA (PMID 36331819)
- [perfluorooctane sulfonic acid co-treated with Pectins] results in increased expression of FAHD2A mRNA (PMID 36331819)
- [perfluorooctane sulfonic acid co-treated with Inulin] results in decreased expression of FAM107A mRNA (PMID 36331819)
- [perfluorooctane sulfonic acid co-treated with Cellulose] results in decreased expression of FAM107B mRNA (PMID 36331819)
- [perfluorooctane sulfonic acid co-treated with Pectins] results in increased expression of FAM110C mRNA (PMID 36331819)
- [perfluorooctane sulfonic acid co-treated with Cellulose] results in increased expression of FAM118A mRNA (PMID 36331819)
- [perfluorooctane sulfonic acid co-treated with Pectins] results in increased expression of FAM118A mRNA (PMID 36331819)
- [perfluorooctane sulfonic acid co-treated with Cellulose] results in decreased expression of FAM120AOS mRNA (PMID 36331819)
- [perfluorooctane sulfonic acid co-treated with Cellulose] results in decreased expression of FAM122B mRNA (PMID 36331819)
- [perfluorooctane sulfonic acid co-treated with Inulin] results in decreased expression of FAM122B mRNA (PMID 36331819)
- [perfluorooctane sulfonic acid co-treated with Pectins] results in increased expression of FAM126A mRNA (PMID 36331819)
- [perfluorooctane sulfonic acid co-treated with Cellulose] results in increased expression of FAM129A mRNA (PMID 36331819)
- [perfluorooctane sulfonic acid co-treated with Cellulose] results in increased expression of FAM129B mRNA (PMID 36331819)
- [perfluorooctane sulfonic acid co-treated with Inulin] results in increased expression of FAM129B mRNA (PMID 36331819)
- [perfluorooctane sulfonic acid co-treated with Pectins] results in increased expression of FAM129B mRNA (PMID 36331819)
- [perfluorooctane sulfonic acid co-treated with Inulin] results in increased expression of FAM136A mRNA (PMID 36331819)
- [perfluorooctane sulfonic acid co-treated with Pectins] results in increased expression of FAM136A mRNA (PMID 36331819)
- [perfluorooctane sulfonic acid co-treated with Cellulose] results in decreased expression of FAM13A mRNA (PMID 36331819)
- [perfluorooctane sulfonic acid co-treated with Cellulose] results in decreased expression of FAM13B mRNA (PMID 36331819)
- [perfluorooctane sulfonic acid co-treated with Cellulose] results in increased expression of FAM149A mRNA (PMID 36331819)
- [perfluorooctane sulfonic acid co-treated with Cellulose] results in decreased expression of FAM160A1 mRNA (PMID 36331819)
- [perfluorooctane sulfonic acid co-treated with Inulin] results in decreased expression of FAM161A mRNA (PMID 36331819)
- [perfluorooctane sulfonic acid co-treated with Cellulose] results in increased expression of FAM162A mRNA (PMID 36331819)
- [perfluorooctane sulfonic acid co-treated with Cellulose] results in decreased expression of FAM168A mRNA (PMID 36331819)
- [perfluorooctane sulfonic acid co-treated with Inulin] results in decreased expression of FAM168A mRNA (PMID 36331819)
- [perfluorooctane sulfonic acid co-treated with Pectins] results in decreased expression of FAM168A mRNA (PMID 36331819)
- [perfluorooctane sulfonic acid co-treated with Cellulose] results in decreased expression of FAM168B mRNA (PMID 36331819)
- [perfluorooctane sulfonic acid co-treated with Pectins] results in decreased expression of FAM184A mRNA (PMID 36331819)
- [perfluorooctane sulfonic acid co-treated with Cellulose] results in increased expression of FAM185A mRNA (PMID 36331819)
- [perfluorooctane sulfonic acid co-treated with Pectins] results in increased expression of FAM185A mRNA (PMID 36331819)
- [perfluorooctane sulfonic acid co-treated with Cellulose] results in decreased expression of FAM187B mRNA (PMID 36331819)
- [perfluorooctane sulfonic acid co-treated with Cellulose] results in decreased expression of FAM193A mRNA (PMID 36331819)
- [perfluorooctane sulfonic acid co-treated with Pectins] results in decreased expression of FAM193B mRNA (PMID 36331819)
- [perfluorooctane sulfonic acid co-treated with Cellulose] results in decreased expression of FAM208A mRNA (PMID 36331819)
- [perfluorooctane sulfonic acid co-treated with Cellulose] results in decreased expression of FAM20A mRNA (PMID 36331819)
- [perfluorooctane sulfonic acid co-treated with Inulin] results in decreased expression of FAM20A mRNA (PMID 36331819)
- [perfluorooctane sulfonic acid co-treated with Pectins] results in decreased expression of FAM20A mRNA (PMID 36331819)
- [perfluorooctane sulfonic acid co-treated with Cellulose] results in decreased expression of FAM20B mRNA (PMID 36331819)
- [perfluorooctane sulfonic acid co-treated with Cellulose] results in decreased expression of FAM20C mRNA (PMID 36331819)
- [perfluorooctane sulfonic acid co-treated with Inulin] results in decreased expression of FAM20C mRNA (PMID 36331819)
- [perfluorooctane sulfonic acid co-treated with Pectins] results in decreased expression of FAM20C mRNA (PMID 36331819)
- [perfluorooctane sulfonic acid co-treated with Cellulose] results in increased expression of FAM210A mRNA (PMID 36331819)
- [perfluorooctane sulfonic acid co-treated with Inulin] results in increased expression of FAM210A mRNA (PMID 36331819)
- [perfluorooctane sulfonic acid co-treated with Cellulose] results in decreased expression of FAM210B mRNA (PMID 36331819)
- [perfluorooctane sulfonic acid co-treated with Inulin] results in decreased expression of FAM210B mRNA (PMID 36331819)
- [perfluorooctane sulfonic acid co-treated with Pectins] results in decreased expression of FAM210B mRNA (PMID 36331819)
- [perfluorooctane sulfonic acid co-treated with Cellulose] results in decreased expression of FAM214A mRNA (PMID 36331819)
- [perfluorooctane sulfonic acid co-treated with Pectins] results in decreased expression of FAM214A mRNA (PMID 36331819)
- [perfluorooctane sulfonic acid co-treated with Pectins] results in increased expression of FAM219B mRNA (PMID 36331819)
- [perfluorooctane sulfonic acid co-treated with Cellulose] results in increased expression of FAM220A mRNA (PMID 36331819)
- [perfluorooctane sulfonic acid co-treated with Cellulose] results in decreased expression of FAM222A mRNA (PMID 36331819)
- [perfluorooctane sulfonic acid co-treated with Inulin] results in decreased expression of FAM222A mRNA (PMID 36331819)
- [perfluorooctane sulfonic acid co-treated with Pectins] results in decreased expression of FAM222A mRNA (PMID 36331819)
- [perfluorooctane sulfonic acid co-treated with Inulin] results in decreased expression of FAM222B mRNA (PMID 36331819)
- [perfluorooctane sulfonic acid co-treated with Pectins] results in decreased expression of FAM222B mRNA (PMID 36331819)
- [perfluorooctane sulfonic acid co-treated with Inulin] results in increased expression of FAM227A mRNA (PMID 36331819)
- [perfluorooctane sulfonic acid co-treated with Cellulose] results in increased expression of FAM229B mRNA (PMID 36331819)
- [perfluorooctane sulfonic acid co-treated with Cellulose] results in decreased expression of FAM234A mRNA (PMID 36331819)
- [perfluorooctane sulfonic acid co-treated with Cellulose] results in increased expression of FAM241B mRNA (PMID 36331819)
- [perfluorooctane sulfonic acid co-treated with Inulin] results in increased expression of FAM241B mRNA (PMID 36331819)
- [perfluorooctane sulfonic acid co-treated with Pectins] results in increased expression of FAM241B mRNA (PMID 36331819)
- [perfluorooctane sulfonic acid co-treated with Cellulose] results in decreased expression of FAM25C mRNA (PMID 36331819)
- [perfluorooctane sulfonic acid co-treated with Pectins] results in decreased expression of FAM25C mRNA (PMID 36331819)
- [perfluorooctane sulfonic acid co-treated with Cellulose] results in increased expression of FAM32A mRNA (PMID 36331819)
- [perfluorooctane sulfonic acid co-treated with Inulin] results in increased expression of FAM32A mRNA (PMID 36331819)
- [perfluorooctane sulfonic acid co-treated with Inulin] results in increased expression of FAM47E mRNA (PMID 36331819)
- [perfluorooctane sulfonic acid co-treated with Pectins] results in decreased expression of FAM53A mRNA (PMID 36331819)
- [perfluorooctane sulfonic acid co-treated with Cellulose] results in decreased expression of FAM76A mRNA (PMID 36331819)
- [perfluorooctane sulfonic acid co-treated with Inulin] results in decreased expression of FAM81A mRNA (PMID 36331819)
- [perfluorooctane sulfonic acid co-treated with Inulin] results in decreased expression of FAM83A mRNA (PMID 36331819)
- [perfluorooctane sulfonic acid co-treated with Cellulose] results in increased expression of FAM83B mRNA (PMID 36331819)
- [perfluorooctane sulfonic acid co-treated with Cellulose] results in increased expression of FAM83D mRNA (PMID 36331819)
- [perfluorooctane sulfonic acid co-treated with Cellulose] results in increased expression of FAM83F mRNA (PMID 36331819)
- [perfluorooctane sulfonic acid co-treated with Inulin] results in increased expression of FAM83F mRNA (PMID 36331819)
- [perfluorooctane sulfonic acid co-treated with Pectins] results in increased expression of FAM83F mRNA (PMID 36331819)
- [perfluorooctane sulfonic acid co-treated with Cellulose] results in decreased expression of FAM89A mRNA (PMID 36331819)
- [perfluorooctane sulfonic acid co-treated with Pectins] results in decreased expression of FAM89A mRNA (PMID 36331819)
- [perfluorooctane sulfonic acid co-treated with Pectins] results in increased expression of FAM8A1 mRNA (PMID 36331819)
- [perfluorooctane sulfonic acid co-treated with Cellulose] results in increased expression of FAM92A mRNA (PMID 36331819)
- [perfluorooctane sulfonic acid co-treated with Cellulose] results in increased expression of FAM98B mRNA (PMID 36331819)
- [perfluorooctane sulfonic acid co-treated with Inulin] results in decreased expression of FANCB mRNA (PMID 36331819)
- [perfluorooctane sulfonic acid co-treated with Cellulose] results in decreased expression of FARP1 mRNA (PMID 36331819)
- [perfluorooctane sulfonic acid co-treated with Inulin] results in decreased expression of FARP1 mRNA (PMID 36331819)
- [perfluorooctane sulfonic acid co-treated with Inulin] results in increased expression of FARS2 mRNA (PMID 36331819)
- [perfluorooctane sulfonic acid co-treated with Dietary Fats co-treated with Dietary Carbohydrates] results in increased expression of FAS mRNA (PMID 32991729)
- [perfluorooctane sulfonic acid co-treated with Pectins] results in increased expression of FASTK mRNA (PMID 36331819)
- [perfluorooctane sulfonic acid co-treated with Cellulose] results in decreased expression of FAT1 mRNA (PMID 36331819)
- [perfluorooctane sulfonic acid co-treated with Cellulose] results in increased expression of FAU mRNA (PMID 36331819)
- [perfluorooctane sulfonic acid co-treated with Pectins] results in increased expression of FAU mRNA (PMID 36331819)
- [perfluorooctane sulfonic acid co-treated with Cellulose] results in increased expression of FBL mRNA (PMID 36331819)
- [perfluorooctane sulfonic acid co-treated with Cellulose] results in increased expression of FBLIM1 mRNA (PMID 36331819)
- [perfluorooctane sulfonic acid co-treated with Inulin] results in decreased expression of FBLIM1 mRNA (PMID 36331819)
- [perfluorooctane sulfonic acid co-treated with Inulin] results in decreased expression of FBLN1 mRNA (PMID 36331819)
- [perfluorooctane sulfonic acid co-treated with Cellulose] results in increased expression of FBLN2 mRNA (PMID 36331819)
- [perfluorooctane sulfonic acid co-treated with Pectins] results in increased expression of FBLN2 mRNA (PMID 36331819)
- [perfluorooctane sulfonic acid co-treated with Inulin] results in decreased expression of FBLN5 mRNA (PMID 36331819)
- [perfluorooctane sulfonic acid co-treated with Inulin] results in decreased expression of FBN1 mRNA (PMID 36331819)
- [perfluorooctane sulfonic acid co-treated with Cellulose] results in decreased expression of FBP1 mRNA (PMID 36331819)
- [perfluorooctane sulfonic acid co-treated with Inulin] results in decreased expression of FBP1 mRNA (PMID 36331819)
- [perfluorooctane sulfonic acid co-treated with Pectins] results in decreased expression of FBP1 mRNA (PMID 36331819)
- [perfluorooctane sulfonic acid co-treated with Cellulose] results in increased expression of FBP2 mRNA (PMID 36331819)
- [perfluorooctane sulfonic acid co-treated with Pectins] results in increased expression of FBP2 mRNA (PMID 36331819)
- [perfluorooctane sulfonic acid co-treated with Pectins] results in decreased expression of FBRS mRNA (PMID 36331819)
- [perfluorooctane sulfonic acid co-treated with Pectins] results in decreased expression of FBXL16 mRNA (PMID 36331819)
- [perfluorooctane sulfonic acid co-treated with Cellulose] results in decreased expression of FBXL18 mRNA (PMID 36331819)
- [perfluorooctane sulfonic acid co-treated with Pectins] results in decreased expression of FBXL19 mRNA (PMID 36331819)
- [perfluorooctane sulfonic acid co-treated with Cellulose] results in increased expression of FBXL5 mRNA (PMID 36331819)
- [perfluorooctane sulfonic acid co-treated with Inulin] results in increased expression of FBXL5 mRNA (PMID 36331819)
- [perfluorooctane sulfonic acid co-treated with Cellulose] results in increased expression of FBXL6 mRNA (PMID 36331819)
- [perfluorooctane sulfonic acid co-treated with Inulin] results in decreased expression of FBXL7 mRNA (PMID 36331819)
- [perfluorooctane sulfonic acid co-treated with Cellulose] results in increased expression of FBXO15 mRNA (PMID 36331819)
- [perfluorooctane sulfonic acid co-treated with Cellulose] results in decreased expression of FBXO18 mRNA (PMID 36331819)
- [perfluorooctane sulfonic acid co-treated with Cellulose] results in increased expression of FBXO21 mRNA (PMID 36331819)
- [perfluorooctane sulfonic acid co-treated with Inulin] results in increased expression of FBXO21 mRNA (PMID 36331819)
- [perfluorooctane sulfonic acid co-treated with Pectins] results in increased expression of FBXO21 mRNA (PMID 36331819)
- [perfluorooctane sulfonic acid co-treated with Cellulose] results in decreased expression of FBXO31 mRNA (PMID 36331819)
- [perfluorooctane sulfonic acid co-treated with Cellulose] results in decreased expression of FBXO33 mRNA (PMID 36331819)
- [perfluorooctane sulfonic acid co-treated with Inulin] results in decreased expression of FBXO33 mRNA (PMID 36331819)
- [perfluorooctane sulfonic acid co-treated with Inulin] results in decreased expression of FBXO34 mRNA (PMID 36331819)
